Possible Homo sapiens genes, matched automatically to the figure's text: MIF, CD4, AHR, TEF, PTEN
Possible Mus musculus genes, matched automatically to the figure's text: Mp, sc, Mif, Cd4, Ahr, Tef, Pten

Caption: The role of the kynurenine pathway in inducing tolerance in immune-privileged sites, in tumors, and in the tumor microenvironment.Notes: The production of kynurenine by the IDO enzymatic activity of tumor cells and of APCs leads to immune tolerance in immune-privileged sites and in the tumor microenvironment. Kyn plays a major role by inducing Treg cells, which can also be directly induced by the cytokines and chemokines produced by tumor cells. The cytokines and chemokines produced by tumor cells can also stimulate APCs to activate the KP, which contributes further to tumor development. The four major mechanisms of the KP that influence the immune response are as follows: (1) Trp depletion followed by GCN2 induction and mTOR1 suppression; (2) activation of AhR by Kyn; (3) Treg induction through expression of CTLA-4 and PTEN; and (4) Kyn-mediated blockade of IL-2. Other factors implicated in immune tolerance include tumor cell expression of PD-1/PD-L1 and macrophage expression of MIF. Dotted lines represent decreased Trp concentrations.Abbreviations: AhR, aryl hydrocarbon receptor; APCs, antigen-presenting cells; DC, dendritic cell; GCN2, general control nonderepressible 2; IDO, indoleamine 2,3-dioxygenase; IFN-γ, interferon gamma; IL-32, interleukin-32; KP, kynurenine pathway; Kyn, kynurenine; MDSC, myeloid-derived suppressor cell; MP, macrophage; MIF, macrophage migration inhibitory factor; mTOR1, mammalian target of rapamycin 1; SC, Sertoli cell; Teff, effector T cell; TNF-α, tumor necrosis factor alpha; Treg, regulatory T cell; Trp, tryptophan.
Paper: The Kynurenine Pathway Is a Double-Edged Sword in Immune-Privileged Sites and in Cancer: Implications for Immunotherapy. Jean-Pierre Routy, et al. Int J Tryptophan Res. 2016;9:67-77. PMC5063567, F2
Pathway figure: The Kynurenine Pathway Is a Double-Edged Sword in Immune-Privileged Sites and in Cancer: Implications for Immunotherapy.
